Enzyme: Deleted entry
EC 2.7.2.13
Class: Transferases > Transferring phosphorus-containing groups > Phosphotransferases with a carboxy group as acceptor

Comment
  Deleted entry: glutamate 1-kinase. Now known to be due to the activities of EC 6.1.1.17, glutamate-tRNA ligase, EC 1.2.1.70, glutamyl-tRNA reductase and EC 5.4.3.8,

History
  EC 2.7.2.13 created 1984, deleted 2020
